Curated chemical-gene interactions, Comparative Toxicogenomics Database
Organism: Mus musculus

Interactions in context:
- IDH2 protein mutant form results in increased abundance of the compound (PMID 27469509)
- Triazines inhibits the reaction [IDH2 protein mutant form results in increased abundance of the compound] (PMID 27469509)

Effects on cell and tissue processes:
- Chlorogenic Acid affects the reaction [[sodium arsenate affects metabolic process] which affects the abundance of the compound], in Intestines (PMID 37797956)
- [sodium arsenate affects metabolic process] which affects the abundance of the compound, in Intestines (PMID 37797956)
- [[Glucose co-treated with imeglimin] affects pyrimidine nucleotide metabolic process] which results in increased abundance of the compound, in Islets of Langerhans (PMID 40638403)

Compound: Deoxycytidine Monophosphate (MeSH D003843)
